Pathway figure: Interplay between HCV-induced autophagy and host innate immune response
Paper: HCV-induced autophagy and innate immunity. Jiyoung Lee, et al. Front Immunol. 2024;15(NA). PMC10874285, F2
Possible Homo sapiens genes, matched automatically to the figure's text: CGAS, TBK1, IRF3, TRAF6

Caption: Interplay between HCV-induced autophagy and host innate immune response. HCV-induced autophagy removes DAMPs to inhibit the formation of inflammasomes and hence pyroptosis. HCV-induced autophagic degradation of TNFR1 also inhibits the activation of caspase-8 and apoptosis. However, host cells in response to HCV infection also express TNF-α and IFNAR2 (also see Figure 1). TNF-α at a low concentration causes the generation of ROS to initiate autophagy. However, it, at a high concentration, can also put a halt on the completion of autophagy via caspase-8-mediated cleavage of p62, ultimately activating the cGAS/STING/TBK1 pathway and apoptosis. TNF-α-induced cleavage of p62 also disrupts Nrf2 signaling, which is activated by HCV to induce the expression of antioxidant genes to alleviate oxidative stress. HCV also delays the maturation of autophagosomes by inducing the expression of Rubicon for the accumulation of autophagosomes to support its RNA replication, which can also lead to the accumulation of DAMPs. Mitochondrial dynamics are closely related to the regulation of innate immune response. On the other hand, mitochondrial fusion supports inflammasome activation and pro-survival pathways that, if prolonged, can contribute to tumorigenesis. On the other hand, mitochondrial fission, which is coupled with mitophagy and promoted by HCV, supports the formation of MAM which can serve as the platform to mediate IFN response. RC: HCV replication complex
